# nicotinate-nucleotide---dimethylbenzimidazole phosphoribosyltransferase
EC 2.4.2.21
Class: Transferases > Glycosyltransferases > Pentosyltransferases
Systematic name: nicotinate-nucleotide:5,6-dimethylbenzimidazole phospho-D-ribosyltransferase
Also called: nicotinate mononucleotide-dimethylbenzimidazole phosphoribosyltransferase; nicotinate ribonucleotide:benzimidazole (adenine) phosphoribosyltransferase; nicotinate-nucleotide:dimethylbenzimidazole phospho-D-ribosyltransferase; CobT; nicotinate mononucleotide (NaMN):5,6-dimethylbenzimidazole phosphoribosyltransferase

[Reaction]
  beta-nicotinate D-ribonucleotide + 5,6-dimethylbenzimidazole = nicotinate + alpha-ribazole 5'-phosphate

[Reactions in KEGG]
  Nicotinate D-ribonucleotide + Dimethylbenzimidazole <=> Nicotinate + N1-(5-Phospho-alpha-D-ribosyl)-5,6-dimethylbenzimidazole + H+ (R04148)

[Substrates]
  beta-nicotinate D-ribonucleotide; 5,6-dimethylbenzimidazole

[Products]
  nicotinate; alpha-ribazole 5'-phosphate

[Pathways]
  Porphyrin metabolism (map00860)
  Metabolic pathways (map01100)

[Comment]
  Also acts on benzimidazole, and the clostridial enzyme acts on adenine to form 7-alpha-D-ribosyladenine 5'-phosphate. The product of the reaction, alpha-ribazole 5'-phosphate, forms part of the corrin-biosynthesis pathway and is a substrate for EC 2.7.8.26, adenosylcobinamide-GDP ribazoletransferase [4]. It can also be dephosphorylated to form alpha-ribazole by the action of EC 3.1.3.73, alpha-ribazole phosphatase.

[Orthologs]
  nicotinate-nucleotide--dimethylbenzimidazole phosphoribosyltransferase (cobU, cobT, K00768): E. coli cobT

[History]
  EC 2.4.2.21 created 1972

[References]
  FRIEDMANN HC. PARTIAL PURIFICATION AND PROPERTIES OF A SINGLE DISPLACEMENT TRANS-N-GLYCOSIDASE. J Biol Chem 240:413-8 (1965) PMID:14253445
  Friedmann HC and Fyfe JA. Pseudovitamin B 12 biosynthesis. Enzymatic formation of a new adenylic acid, 7-alpha-D-ribofuranosyladenine 5'-phosphate. J Biol Chem 244:1667-71 (1969) PMID:5780835
  Fyfe JA and Friedmann HC. Vitamin B 12 biosynthesis. Enzyme studies on the formation of the alpha-glycosidic nucleotide precursor. J Biol Chem 244:1659-66 (1969) PMID:4238408
  Cameron B et al. Genetic analysis, nucleotide sequence, and products of two Pseudomonas denitrificans cob genes encoding nicotinate-nucleotide: dimethylbenzimidazole phosphoribosyltransferase and cobalamin (5'-phosphate) synthase. J Bacteriol 173:6066-73 (1991) PMID:1917841
  Cheong CG et al. Structural investigation of the biosynthesis of alternative lower ligands for cobamides by nicotinate mononucleotide: 5,6-dimethylbenzimidazole phosphoribosyltransferase from Salmonella enterica. J Biol Chem 276:37612-20 (2001) PMID:11441022
  Cheong CG et al. Capture of a labile substrate by expulsion of water molecules from the active site of nicotinate mononucleotide:5,6-dimethylbenzimidazole phosphoribosyltransferase (CobT) from Salmonella enterica. J Biol Chem 277:41120-7 (2002) PMID:12101181
